Organism: Homo sapiens
Category: Metabolic

Proteins:
Cytochrome P450 1A2 (CYP1A2, P05177); Cytochrome P450 3A4 (CYP3A4, P08684)

Compounds and other labels in the diagram:
Liver

Summary:
Metabolites of Tofacitinib are predicted with biotransformer.

References:
PMID 35536252

Pathway: Tofacitinib Predicted Metabolism Pathway (PW176479)